Hypothesized pathways of volatile anesthetics induced neuropathology associated with Alzheimer’s disease
Lasting effects of general anesthetics on the brain in the young and elderly: “mixed picture” of neurotoxicity, neuroprotection and cognitive impairment. Lingzhi Wu, et al. J Anesth. 2019;33(2):321-335. PMC6443620, Fig. 4

The hypothesized pathways of volatile anesthetics induced neuropathology associated with Alzheimer’s disease. Volatile anesthetic was demonstrated to promote toxic Ab production and aggregation, and such effect was shown to be downstream of VA-induced caspase-3 cleavage and activation. The cleaved caspase 3 could inactivate Golgi-associated, gamma adaptin ear-containing, ARF-binding protein 3 (GGA3), which degrades b-site APP-cleaving enzyme (BACE, or b-secretase). The overall effect is cellular stabilization of BACE/b-secretase and increased processing of amyloid progenitor protein (APP) by β-secretase and γ-secretase, leading to accumulation of neurotoxic Ab aggregates. Reciprocal regulation of this pathway may also exist, whereby inhibiting Ab oligomerization could reduce caspase 3 activation. Caspase 3 activation and Ab accumulation could also be upstream of tau phosphorylation, as Ab oligomerization inhibitor prevented tau hyper-phosphorylation. In addition, owing to their small molecular size, volatile anesthetics have been shown to directly interact with residues G29, A30 and I31 of Ab to promote Ab oligomerization. Ab amyloid-beta protein, AICD amyloid precursor protein intracellular domain, BACE b-site amyloid precursor protein cleaving enzyme, GGA3 Golgi-associated, gamma adaptin ear-containing, ARF-binding protein 3, p-tau phosphorylated-tau; sAPPb, soluble amyloid precursor protein b, VA volatile anesthetics
